kelch-like protein 24/35
KEGG ortholog K10461
Symbol: KLHL24_35

Diseases
Hypertrophic cardiomyopathy (H00292)
Epidermolysis bullosa simplex (H00584)

Functional classification
KEGG Orthology (KO) > Brite Hierarchies > Protein families: genetic information processing > Ubiquitin system
Ubiquitin system > Ubiquitin ligases (E3) > Multi subunit type E3 > Cul3 complex > Adoptor and target recognizing subunit (BTB)

Genes in model organisms
Homo sapiens (human): KLHL35, KLHL24
Mus musculus (house mouse): Klhl35, Klhl24
Rattus norvegicus (rat): Klhl24, Klhl35
Danio rerio (zebrafish): klhl35, klhl24a

References
Laezza F et al. KRIP6: a novel BTB/kelch protein regulating function of kainate receptors. Mol Cell Neurosci 34:539-50 (2007) doi:10.1016/j.mcn.2006.12.003
